Chloroquine
Danio rerio, Comparative Toxicogenomics Database, MeSH D002738

Effects on cell and tissue processes:
- Chloroquine promotes the reaction [tris(1,3-dichloro-2-propyl)phosphate results in increased protein lipidation involved in autophagosome assembly], in Embryo, Nonmammalian (PMID 29605586)
- Chloroquine results in increased protein lipidation involved in autophagosome assembly, in Embryo, Nonmammalian (PMID 29605586)
- Chloroquine results in increased response to toxic substance, in Embryo, Nonmammalian (PMID 29605586)
- [Chloroquine results in increased response to toxic substance] which results in increased susceptibility to tris(1,3-dichloro-2-propyl)phosphate, in Embryo, Nonmammalian (PMID 29605586)
